L-ascorbate biosynthesis in Mycobacterium tuberculosis (strain ATCC 25618 / H37Rv)

Class: Cofactor biosynthesis

Member: L-gulono-1,4-lactone dehydrogenase, gene Rv1771, UniProt P9WIT3, EC 1.1.2.-
  L-gulono-1,4-lactone + 2 Fe(III)-[cytochrome c] = L-ascorbate + 2 Fe(II)-[cytochrome c] + 3 H(+) [RHEA:47248] PMID:16956367
  Cofactors: a divalent metal cation
  Regulation: Is completely inhibited by EDTA, N-ethylmaleimide, Cu(2+), Zn(2+), and potassium cyanide in vitro. Mg(2+) and Ca(2+) have no effect on the dehydrogenase activity, and 1 mm Mn(2+) slightly inhibit the enzyme (21% inhibition).
  Evidence for the pathway: experimental (PMID:16956367)
